H2-M11
Organism: Mus musculus

Receptors in cell-cell communication lists:
Cd8a (T-cell surface glycoprotein CD8 alpha chain): listed by CellChatDB v2; MHC-I signalling; cell-cell contact; KEGG: mmu04514
Cd8b1: listed by CellChatDB v2; MHC-I signalling; cell-cell contact; KEGG: mmu04514